Metabolomic Analysis Provides New Insight Into Tolerance of Huanglongbing in Citrus
Metabolomic Analysis Provides New Insight Into Tolerance of Huanglongbing in Citrus. Joon Hyuk Suh, et al. Front Plant Sci. 2021;12:710598. PMC8371912, F3

Metabolic network associated with HLB tolerance based on an integrated pathway. Heat maps show metabolic variations in healthy and infected HLB-tolerant and HLB-sensitive groups [(a) healthy HLB-tolerant group, (b) infected HLB-tolerant group, (c) healthy HLB-sensitive group, and (d) infected HLB-sensitive group]. Metabolites with red color indicate marker compounds (VIP score > 1.0, p-value < 0.05, and |fold change| > 1.5) in the network. The color depth of the heat map represents the degree of metabolic responses as follows: red color denotes increased responses and blue color denotes decreased responses.

Possible Homo sapiens genes, matched automatically to the figure's text: IMPA1, BRAP, NT5C2, EMP2, APRT, MFAP1, SAG, DMBT1, RNF7, WDTC1, ATP8A2
